MNXR109518: trans-1,3-dichloropropene chlorohydrolase

Reaction: H(+) + trans-3-chloroprop-2-en-1-ol + chloride = (E)-1,3-dichloropropene + H2O
Mass and charge balanced.
Compounds:
- H(+) (MNXM1; mnx:PROTON), H, charge 1, SMILES [H+]
- trans-3-chloroprop-2-en-1-ol (MNXM729378; chebi:28960), C3H5ClO, charge 0, SMILES OC/C=C/Cl
- chloride (MNXM735978; chebi:17996), Cl, charge -1, SMILES [Cl-]
- (E)-1,3-dichloropropene (MNXM9463; chebi:18624), C3H4Cl2, charge 0, SMILES Cl/C=C/CCl
- H2O (WATER; mnx:WATER), H2O, charge 0, SMILES [H]O[H]
EC numbers: 3.8.1.5 (haloalkane dehalogenase)

The same reaction in each source database:
- KEGG R05367 (trans-1,3-dichloropropene chlorohydrolase): trans-1,3-Dichloropropene + H2O <=> trans-3-Chloro-2-propene-1-ol + Hydrochloric acid
- ModelSEED rxn03668 (trans-1,3-Dichloropropene chlorohydrolase; R05367): H2O + trans-1,3-Dichloropropene = H+ + Cl- + trans-3-Chloro-2-propene-1-ol
